Organism: Homo sapiens
Source: PanglaoDB, cell type

Members (153):
- ADAM8, ADGRE1, ADGRE5, AHR, AIF1, ARL11, C3AR1, C5AR1, CCL2, CCL22, CCL24, CCL3, CCL5, CCL7, CCR2, CCR5, CCR7, CD14, CD163, CD180, CD19, CD200, CD200R1, CD300A, CD33, CD36, CD3E, CD5L, CD68, CD74, CD80, CD83, CD86, CHIT1, CLEC10A, CLEC4D, CLEC7A, CPM, CSF1R, CTSK, CX3CR1, CXCL1, CXCL16, CXCL2, CYBB, CYP27A1, CYTH4, DAB2, DNASE1L3, DUSP5
- EGLN3, F13A1, FABP4, FCGR1A, FCGR3A, FGD2, FGL2, FGR, FMNL1, FPR1, FUT4, GATA6, GDF15, GPNMB, GPR132, GPR171, GPR34, HFE, HILPDA, HPGD, HPGDS, IFNAR2, IL1B, IL4R, IRF5, ITGAL, ITGAM, ITGAX, JAML, LGALS3, LILRA5, LILRB4, LPCAT2, LYVE1, MAF, MARCHF1, MMP12, MMP9, MRC1, MS4A4A, MS4A6A, MS4A7, MYO1G, NAAA, NCEH1, NR4A3, NRP2, P01921, P04230, P04231
- P06342, P06343, P06345, P06346, P08905, P0CW02, P14483, P17897, P18468, P18469, P27784, P2RY6, P45376, P51670, PARP14, PLTP, PPARG, Q62401, Q91ZE5, Q91ZX1, Q920G3, Q9EP95, Q9JKF4, Q9QZ15, RAB20, RAB7B, RBPJ, RGS1, RUNX3, S100A4, S100A8, SAMSN1, SCIMP, SELENOP, SLAMF7, SLAMF9, SLC11A1, SLC15A3, SLC37A2, SLC7A7, SLCO2B1, SNX20, STAB1, SYK, TGFBR1, TLR2, TLR4, TNF, TREM2, TREML4
- TYROBP, UCP2, VSIG4

Category: Macrophages